Caption: Shows protection mechanisms used by the bacteria under various stresses through differentially expressed genes (DEGs) in the shikimate pathway. Gene symbol in red, blue and black represent up-regulated, down-regulated and unchanged genes, respectively. NPG, 60-NPG and 110-NPG represent glyphosate, 60 gL−1 of glyphosate and 110 gL−1 glyphosate, respectively. Pale yellow dotted lines and solid lines represent shikimate feedback regulation, the accumulation of shikimic acid by NaCl (355 mM), HCl (pH 4.46) and glyphosate stresses through distinct causes. Dark yellow dotted line and solid line represent parts of the shikimate pathway of NRS-1, which responds to 110-NPG and 60-NPG. Red bold solid line: glyphosate regulates the sensor gene directly. Red dotted line and solid line: two different regulatory mechanisms of sensors for 110-NPG and 60-NPG, respectively
Paper: Complex gene response of herbicide-resistant Enterobacter strain NRS-1 under different glyphosate stresses. Yun-Yan Fei, et al. 3 Biotech. 2018 Oct;8(10):422. PMC6160373, F4
Pathway figure: Shows protection mechanisms used by the bacteria under various stresses through differentially expressed genes (DEGs) in the shikimate pathway
